Curated chemical-gene interactions, Comparative Toxicogenomics Database
Organism: Brachionus koreanus

The compound results in decreased activity of protein:
- ACHE (PMID 24028855)

The compound results in decreased expression of mRNA:
- ACHE (PMID 24028855)

Compound: Carbamazepine (MeSH D002220)
